Olfr61 (MGI:MGI:1333885)
Organism: Mus musculus
Type: Gene Ontology causal activity model

Annotated activities:
- Or13a28 acts causally upstream of or within sensory perception of smell [PMID 14611657]
- Or13a28 acts causally upstream of or within G protein-coupled receptor signaling pathway [PMID 14611657]
- Or13a28 has olfactory receptor activity [PMID 14611657]
Other statements:
- Or13a28 (located in membrane) [PMID 14611657]